A compound

Properties
* Formula: C12H21N3O3
* Exact mass: 255.1583
* Mol weight: 255.31

Reactions
* ATP + this compound + tRNA(Pyl) <=> AMP + Diphosphate + L-Pyrrolysyl-tRNA(Pyl) (R08578, EC 6.1.1.26)
* (2R,3R)-3-Methylglutamyl-5-semialdehyde-N6-lysine <=> this compound + H2O (R10013)

Pathways
* Lysine biosynthesis (map00300)
* Aminoacyl-tRNA biosynthesis (map00970)
* Metabolic pathways (map01100)
* Microbial metabolism in diverse environments (map01120)
* Protein digestion and absorption (map04974)

Classification
* Compounds with biological roles > Peptides > Amino acids > Other amino acids

The compound described above: L-Pyrrolysine
KEGG compound C16138
Also called: Pyrrolysine

Cross-references
* CAS: 448235-52-7
* PubChem: 47205448
* ChEBI: 21860
* PDB-CCD: PYL[PDBj]
* J-GLOBAL: J1.888.988I
